Relations of Homo sapiens MAPK7 in Comparative Toxicogenomics Database, through Pathway Commons
Pathway Commons computed the links between genes from records about chemicals. Many just mean that two genes share a chemical or a treatment in the cited papers.

MAPK7 controls expression of FOS [PMID 19716839]; KLF2 [PMID 26443543]; SOD2 [PMID 26443543].
MAPK7 has its expression controlled by INS [PMID 28628672].
MAPK7 has its state changed by IL24 [PMID 15580305]; PRKAA1 [PMID 26443543].
MAPK7 is affected by 17beta-estradiol [PMID 23094148]; 2,3,7,8-tetrachlorodibenzodioxine [PMID 11007951, 19684285]; 3-isobutyl-1-methyl-7H-xanthine [PMID 28628672]; 4-hydroxyphenyl retinamide [PMID 15580305]; Arsenic [PMID 25304211]; Arsenic Trioxide [PMID 15580305]; Copper [PMID 30911355]; Lactic Acid [PMID 30851411]; N-methyl-4-phenylpyridinium [PMID 25234470]; Resveratrol [PMID 26443543]; aflatoxin B1 [PMID 30157460]; benzo[a]pyrene [PMID 32234424]; bisphenol F [PMID 28628672]; cadmium dichloride [PMID 12160620, 22521884, 32512071]; caffeine [PMID 35688186]; chelator [PMID 30911355]; cobalt dichloride [PMID 19320972]; cycloheximide [PMID 11007951, 19684285]; cyclosporin A [PMID 20106945]; dexamethasone [PMID 28628672]; doxorubicin [PMID 29803840]; hesperidin [PMID 34984768]; hydrogen peroxide [PMID 18951874, 21179406]; indometacin [PMID 28628672]; methotrexate [PMID 21678067].
MAPK7 is affected by okadaic acid [PMID 19716839]; ouabain [PMID 19716839]; palytoxin [PMID 19716839]; pterostilbene [PMID 26443543]; sunitinib [PMID 31533062]; theophylline [PMID 18951874]; trans-piceid [PMID 28980048]; urethane [PMID 28818685]; valproic acid [PMID 25979313]; zinc sulfate [PMID 16330358].